Class: G protein-coupled receptor

Ligands:
- Endogenous: LPA (agonist; pEC50 4.3-7.9; human; PMID 18499677, 20056548, 23396314)
- Endogenous: LPA (agonist, full agonist; pKd 8.2; human; PMID 16651401)
- Endogenous: N-arachidonoylglycine (agonist, partial agonist; pEC50 4.3; human; PMID 19366702, 18499677)
- Endogenous: farnesyl diphosphate (agonist, partial agonist; pEC50 5.8-6.5; human; PMID 19366702, 18499677)
- Endogenous: farnesyl monophosphate (agonist, selective; pEC50 7.3; human; PMID 19366702)
- alkyl glycerol phosphate 18:1 (agonist, full agonist; pEC50 8.7; rat; PMID 19366702)
- octyl thiophosphatidic acid (agonist, partial agonist; pEC50 5.7; rat; PMID 19366702)
- AS2717638 (antagonist, selective; pIC50 7.4; human; PMID 28859883)
- TCLPA5 (antagonist, selective; pIC50 6.1; human; PMID 22801643)
- compound 65 [PMID: 36126387] (antagonist; pIC50 7.2; human; PMID 36126387)
- compound 66 [PMID: 36126387] (antagonist; pIC50 7.5; human; PMID 36126387)

Target: LPA5 receptor
Family: Lysophospholipid (LPA) receptors
Genes: human LPAR5; mouse Lpar5; rat Lpar5